Intracellular demand in Escherichia coli C
Subsystem of iEC1344_C, a genome-scale metabolic model of Escherichia coli C. It holds 8 reactions.
The model file names no subsystems; reactions are grouped by the subsystem or pathway that their identifiers have in BiGG, VMH, KEGG or MetaCyc, so a group may be only a fragment of its pathway.

Boundary reactions, cytosol, leaves the system: P-Cresol; 5'-deoxyribose; Aminoacetaldehyde; S-Adenosyl-4-methylthio-2-oxobutanoate; (2R,4S)-2-methyl-2,3,3,4-tetrahydroxytetrahydrofuran; Oxamate; 4-Hydroxy-benzyl alcohol; 4-hydroxy-5-methyl-3(2H)-furanone.